The mechanism of NogoA inhibits axonal growth
A Network Pharmacology Analysis to Explore the Effect of Astragali Radix-Radix Angelica Sinensis on Traumatic Brain Injury. Genggeng Xie, et al. Biomed Res Int. 2018;2018:3951783. PMC6286735, F5

The mechanism of NogoA inhibits axonal growth. (a) Neurotrophin signal pathway. (b) Molecular mechanisms mediating NogoA-induced axonal growth inhibition and neurotrophin signaling pathway in axon growth.

Text mining of the figure suggests these Homo sapiens genes: LIMK1
